# small nuclear RNA
Type: small molecule
Organism: Homo sapiens
Identifier: CHEBI:74035

Curated causal relations that act on it:
- RNA Polymerase III (complex: POLR3A, POLR1C, POLR3G, CRCP, POLR3D, POLR1D, POLR2E, POLR2H, POLR2K, POLR2F, POLR2L, POLR3C, POLR3F, POLR3E, POLR3B, POLR3K, POLR3H) up-regulates the quantity of small nuclear RNA (small molecule) by chemical modification.
  Evidence (PMID 27911719): RNAPIII is specialized for transcription of short, abundant nonprotein-coding RNA transcripts. In addition to all tRNAs, RNAPIII transcribes the 5S rRNA and other essential RNAs, including the U6 small nuclear RNA (snRNA), the snR52 small nucleolar RNA and the RNA components of the signal recognition particle (SRP1) and RNase P (RPR1)